Organism: Aliivibrio fischeri (strain MJ11) (Vibrio fischeri)

Sub-pathway: CoA from (R)-pantothenate
Step 4 of 5: Phosphopantetheine adenylyltransferase, gene coaD (VFMJ11_0130), UniProt B5FFG3, EC 2.7.7.3
  (R)-4'-phosphopantetheine + ATP + H(+) = 3'-dephospho-CoA + diphosphate [RHEA:19801]
  Cofactors: Mg(2+)
  Location: Cytoplasm
  Evidence for the pathway: by sequence model

Pathway: coenzyme A biosynthesis (cofactor biosynthesis) in Aliivibrio fischeri (strain MJ11) (Vibrio fischeri).
